Possible Homo sapiens genes, matched automatically to the figure's text: MST1, LATS1, LATS2
Possible Mus musculus genes, matched automatically to the figure's text: Mst1, Lats1, Lats2

Caption: praja2-directed ubiquitylation of MOB1 and its consequent degradation by the proteasome attenuates LATS1/2 kinase activity, preventing phosphorylation and inactivation of YAP. Unphosphorylated YAP accumulates in the nucleus and drives gene transcription, promoting cell proliferation and tumour growth.
Paper: Proteolysis of MOB1 by the ubiquitin ligase praja2 attenuates Hippo signalling and supports glioblastoma growth. Luca Lignitto, et al. Nat Commun. 2013 May 7;4:1822. PMC3674242, F7
Pathway figure: Proteolysis of MOB1 by the ubiquitin ligase praja2 attenuates Hippo signalling and supports glioblastoma growth
